EC 2.4.1.219: vomilenine glucosyltransferase

Reaction catalysed:
- vomilenine + UDP-alpha-D-glucose = raucaffricine + UDP + H(+)
Other names: UDPG:vomilenine 21beta-D-glucosyltransferase
Comments:
- The indole alkaloid raucaffricine accumulates during the culture of Rauvolfia cell suspensions.
Class: Transferases (EC 2.-.-.-) > Glycosyltransferases (EC 2.4.-.-) > Hexosyltransferases (EC 2.4.1.-)
Rhea reactions: vomilenine + UDP-alpha-D-glucose = raucaffricine + UDP + H(+) (RHEA:19385)

Swiss-Prot proteins (1 in 1 organisms):
- Rauvolfia serpentina (Serpentine wood) (Ophioxylon serpentinum): RG (Q9SPP9)
